Poc5 (MGI:MGI:1914713)
GO-CAM causal activity model. Organism: Mus musculus.

Annotated activities:
- Poc5 has identical protein binding; input Poc5 [PMID 11591653]
- Poc5 has no recorded biological process [GO_REF:0000015]
- Poc5 has protein binding; input Gtf2e2 [PMID 11591653]